Flunitrazepam
organism not stated, Comparative Toxicogenomics Database, MeSH D005445

Flunitrazepam results in increased activity of protein:
- GABRA2, GABRA3 (PMID 16162846)

Flunitrazepam binds to protein:
- TSPO (PMID 1946580)
